Target: L1CAM
Organism: Homo sapiens
Identifier: P32004
Protein name: Neural cell adhesion molecule L1

Regulation collected from pathway and interaction resources:
CSNK2A1 (Casein kinase II subunit alpha) acts on L1CAM [HPRD, HPRD-phos, PhosphoPoint, PhosphoSite, SIGNOR, Wang, iPTMnet, phosphoELM; PMID 18452278, 18669648, 19651622, 20068231, 8592152, 17253643]
EPHB2 (Ephrin type-B receptor 2) acts on L1CAM [PhosphoSite, Wang; PMID 19720049, 29109170, 31640849]
CNTN2 (Contactin-2) acts on L1CAM [CellChatDB, HINT, HPRD, KEGG, Wang; PMID 12139915, 9837910]
CSNK2A2 (Casein kinase II subunit alpha') acts on L1CAM [HPRD, NetworKIN, PhosphoPoint, PhosphoSite, Wang, phosphoELM; PMID 17570479, 8592152]
MAPK1 (Mitogen-activated protein kinase 1) activates L1CAM [HPRD, PhosphoSite, Reactome, Wang, iPTMnet, phosphoELM; PMID 17151951, 21080252]
NCAM1 (Neural cell adhesion molecule 1) acts on L1CAM [CellChatDB, HPRD, KEGG, Wang; PMID 10611478, 8509458]
SRC (Proto-oncogene tyrosine-protein kinase Src) acts on L1CAM [PhosphoSite, Reactome, iPTMnet, phosphoELM; PMID 9570805, 9651214]
ALCAM (CD166 antigen) acts on L1CAM [connectomeDB2020; PMID 31300520]
CD9 (CD9 antigen) acts on L1CAM [connectomeDB2020; PMID 8838570]
CHL1 (Neural cell adhesion molecule L1-like protein) acts on L1CAM [CellPhoneDB, ICELLNET, Wojtowicz2020; PMID 35922511]
L1CAM (Neural cell adhesion molecule L1) acts on L1CAM [CellChatDB, CellPhoneDB, ICELLNET; PMID 18701456]
PRKCA (Protein kinase C alpha type) inhibits L1CAM [PhosphoSite, SIGNOR, iPTMnet; PMID 20335502]
PTPRZ1 (Receptor-type tyrosine-protein phosphatase zeta) acts on L1CAM [connectomeDB2020; PMID 9117260]
RPS6KA1 (Ribosomal protein S6 kinase alpha-1) activates L1CAM [HPRD, HPRD-phos, PhosphoPoint, PhosphoSite, Reactome, SIGNOR, iPTMnet, phosphoELM; PMID 8663493]
RPS6KA2 (Ribosomal protein S6 kinase alpha-2) activates L1CAM [HPRD, PhosphoPoint, PhosphoSite, Reactome, SIGNOR, iPTMnet, phosphoELM; PMID 8663493]
Signalling regulators without a cited paper, each acts on L1CAM: CSNK2B [Reactome, Wang]; EPHB3 [iPTMnet]; NCAM2 [CellChatDB, Wang]
Signalling regulators without a cited paper, each activates L1CAM: ENOPH1 [KEGG]; TGFB1 [Wang]
REST (RE1-silencing transcription factor) represses transcription of L1CAM [ENCODE-proximal, ExTRI, NTNU.Curated, PAZAR, ReMap, TFactS, DoRothEA confidence D; PMID 20003413, 9298989, 8790425]
SNAI2 (Zinc finger protein SNAI2) induces transcription of L1CAM [ExTRI, HTRI, HTRIdb, NTNU.Curated, DoRothEA confidence D; PMID 20799950, 21109948]
CTNNB1 (Catenin beta-1) induces transcription of L1CAM [TFactS; PMID 15716380]
PAX2 (Paired box protein Pax-2) represses transcription of L1CAM [ExTRI, NTNU.Curated, TRRUST, DoRothEA confidence D; PMID 21880579]
PAX8 (Paired box protein Pax-8) induces transcription of L1CAM [ExTRI, HTRI, HTRIdb, DoRothEA confidence D; PMID 21097529]
TFAP2A (Transcription factor AP-2-alpha) induces transcription of L1CAM [ARACNe-GTEx, RegNetwork, TRED, TRRUST, DoRothEA confidence A; PMID 12077189]
hsa-miR-146;hsa-miR-146a targets the mRNA of L1CAM [miRTarBase; PMID 22711166]
hsa-miR-34a targets the mRNA of L1CAM [miRTarBase; PMID 24497324]
Phosphorylation at Ser1152 by RPS6KA1 [HPRD, KEA, PhosphoSite, Reactome, SIGNOR, phosphoELM; PMID 8663493]; RPS6KA2 [HPRD, KEA, PhosphoSite, Reactome, SIGNOR, phosphoELM; PMID 8663493]
Phosphorylation at Thr1172 by PRKCA [PhosphoSite, SIGNOR; PMID 20335502]; CSNK2A1 [PhosphoSite]
Phosphorylation at Tyr1176 by SRC [PhosphoSite, Reactome, phosphoELM]
Phosphorylation at Ser1177 by CSNK2A1 [HPRD, KEA; PMID 18452278, 18669648, 19651622, 20068231, 8592152]
Phosphorylation at Ser1181 by CSNK2A1 [HPRD, KEA, PhosphoSite, SIGNOR, phosphoELM; PMID 8592152, 18452278, 18669648, 19651622, 20068231]; CSNK2A2 [HPRD, KEA, PhosphoSite, phosphoELM; PMID 17570479, 8592152]
Phosphorylation at Ser1204 by MAPK1 [HPRD, PhosphoSite, Reactome]
Phosphorylation at Tyr1229 by EPHB2 [PhosphoSite]
Phosphorylation at Ser1248 by MAPK1 [HPRD, PhosphoSite, Reactome, phosphoELM]
Binding partners, no direction known: ANK1 [CA1, Cui2007, HPRD, Wang; PMID 12070130, 7961622, 11222639]; ANK2 [HINT, HPRD; PMID 36950384, 9638342, 9832558]; AP2S1 [CA1, Cui2007, Wang; PMID 12070130]; PEA15 [HPRD, SPIKE; PMID 16169070]; PRNP [HPRD, SPIKE; PMID 15146195, 16713569]; PRNP [HPRD, SPIKE; PMID 15146195, 16713569]

Intercellular roles and location: adhesion, cell adhesion, cell surface, cell surface ligand, extracellular, intracellular, ligand, plasma membrane, plasma membrane transmembrane, secreted, transmembrane, transmembrane predicted